Curated lipid reactions of one Homo sapiens enzyme (SwissLipids):

1. H2O + acetyl-CoA => acetate + H+ + CoA (RHEA:20290)

Name of this entry: ACOT12 (Acetyl-coenzyme A thioesterase, Q8WYK0), Homo sapiens.